cis-3-oxotetradec-4-enoyl-coa (cpd16615) in ModelSEED biochemistry

Formed in:
- NAD + cis-3-hydroxytetradec-4-enoyl-coa <=> NADH + cis-3-oxotetradec-4-enoyl-coa (rxn12268)
Consumed in:
- CoA + cis-3-oxotetradec-4-enoyl-coa <=> Acetyl-CoA + (3Z)-Dodecenoyl-CoA (rxn12269)